Malathion
Bungarus, Comparative Toxicogenomics Database, MeSH D008294

Malathion results in decreased activity of protein:
- ACHE (PMID 17364237)
